RHEA:40051: chorismate dehydratase

Enzyme classification: EC 4.2.1.151, chorismate dehydratase
Equation: chorismate = 3-[(1-carboxyvinyl)-oxy]benzoate + H2O
Left side:
- chorismate [chorismate(2−)]: CHEBI:29748; formula C10H8O6, charge -2; SMILES C=C(O[C@@H]1C=C(C(=O)[O-])C=C[C@H]1O)C(=O)[O-]
Right side:
- 3-[(1-carboxyvinyl)-oxy]benzoate [3-[(1-carboxylatovinyl)oxy]benzoate(2−)]: CHEBI:76981; formula C10H6O5, charge -2; SMILES C=C(Oc1cccc(C(=O)[O-])c1)C(=O)[O-]
- H2O [water]: CHEBI:15377; formula H2O, charge 0; SMILES O
Reaction SMILES (left to right): C=C(O[C@@H]1C=C(C(=O)[O-])C=C[C@H]1O)C(=O)[O-]>>C=C(OC1=CC=CC(C(=O)[O-])=C1)C(=O)[O-].[H]O[H]
Status: approved, chemically balanced.
Cross-references: MetaCyc RXN-12345; KEGG R10666

Enzymes curated in Swiss-Prot (3 proteins, 3 organisms):
- Thermus thermophilus (strain ATCC 27634 / DSM 579 / HB8): mqnA, Chorismate dehydratase (Q5SK49; experimental; PMID:24083939)
- Campylobacter jejuni subsp. jejuni serotype O:23/36 (strain 81-176): mqnA, Chorismate dehydratase (A1W0R9; by sequence model)
- Streptomyces coelicolor (strain ATCC BAA-471 / A3(2) / M145): mqnA, Chorismate dehydratase (Q9L0T8; by sequence model)

Literature: PMID:24083939
